MNXR139119: 4-hydroxyphenylacetate,NADPH:oxygen oxidoreductase (1-hydroxylating)

Reaction: H(+) + 4-hydroxyphenylacetate + O2 + NADPH = homogentisate + NADP(+) + H2O
Mass and charge balanced.
Compounds:
- H(+) (MNXM1; mnx:PROTON), H, charge 1, SMILES [H+]
- 4-hydroxyphenylacetate (MNXM735208; chebi:48999), C8H7O3, charge -1, SMILES O=C([O-])CC1=CC=C(O)C=C1
- O2 (MNXM735438; chebi:15379), O2, charge 0, SMILES O=O
- NADPH (MNXM738702; chebi:57783), C21H26N7O17P3, charge -4, SMILES NC(=O)C1=CN([C@@H]2O[C@H](COP(=O)([O-])OP(=O)([O-])OC[C@H]3O[C@@H](N4C=NC5=C4N=CN=C5N)[C@H](OP(=O)([O-])[O-])[C@@H]3O)[C@@H](O)[C@H]2O)C=CC1
- homogentisate (MNXM345; chebi:16169), C8H7O4, charge -1, SMILES O=C([O-])CC1=CC(O)=CC=C1O
- NADP(+) (MNXM5; chebi:58349), C21H25N7O17P3, charge -3, SMILES NC(=O)C1=CC=C[N+]([C@@H]2O[C@H](COP(=O)([O-])OP(=O)([O-])OC[C@H]3O[C@@H](N4C=NC5=C4N=CN=C5N)[C@H](OP(=O)([O-])[O-])[C@@H]3O)[C@@H](O)[C@H]2O)=C1
- H2O (WATER; mnx:WATER), H2O, charge 0, SMILES [H]O[H]
EC numbers: 1.14.13.18 (4-hydroxyphenylacetate 1-monooxygenase)

The same reaction in each source database:
- KEGG R02516 (4-hydroxyphenylacetate,NADPH:oxygen oxidoreductase (1-hydroxylating)): 4-Hydroxyphenylacetate + Oxygen + NADPH + H+ <=> Homogentisate + NADP+ + H2O
- Rhea 15157: 4-hydroxyphenylacetate + NADPH + O2 + H(+) = homogentisate + NADP(+) + H2O
- ModelSEED rxn01822 (4-hydroxyphenylacetate,NADPH:oxygen oxidoreductase (1-hydroxylating); 4-HPA 1-hydroxylase; 4-hydroxyphenylacetate 1-hydroxylase; 4-hydroxyphenylacetate 1-monooxygenase; 4-hydroxyphenylacetate,NAD(P)H:oxygen oxidoreductase (1-hydroxylating); 4-hydroxyphenylacetic 1-hydroxylase; R02516): NADPH + O2 + H+ + 4-Hydroxyphenylacetate = H2O + NADP + Homogentisate
